Compound: Antibiotic TA
KEGG compound C15756

Properties
- Formula: C35H61NO8
- Exact mass: 623.4397
- Mol weight: 623.86
- Sequence: 0 Mak  1 Mak  2 Mae  3 Mad  4 Mad  5 Mae  6 Mae  7 Man  8 Mae 9 Mae  10 Mte  11 Mtn
- Type: PK
- Organism: Myxococcus xanthus
- Gene: TaI; TaL; ta-1 [UP:Q9Z5F4]; TaO; TaP

Cross-references
- CAS: 60616-99-1
- PubChem: 47205082
- ChEBI: 80084
